Gpsm2 (MGI:MGI:1923373)
Organism: Mus musculus
Type: Gene Ontology causal activity model

Annotated activities:
- Gpsm2 acts causally upstream of or within establishment of mitotic spindle orientation [mutant phenotype: PMID 21385765]
- Gpsm2 acts causally upstream of or within lung epithelial cell differentiation [mutant phenotype: PMID 21385765]
- Gpsm2 has protein binding [physical interaction: PMID 23318951]
Other statements:
- Gpsm2 (located in apical part of cell (part of epithelial cell of lung; part of left lung epithelium)) [direct assay: PMID 21385765]
- Gpsm2 (located in apical part of cell (part of epithelial cell of lung; part of right lung epithelium)) [direct assay: PMID 21385765]
- Gpsm2 (located in apical part of cell (part of left lung epithelium; part of columnar/cuboidal epithelial cell)) [direct assay: PMID 21385765]
- Gpsm2 (located in apical part of cell (part of right lung epithelium; part of columnar/cuboidal epithelial cell)) [direct assay: PMID 21385765]